15 reactions in ModelSEED biochemistry, ordered through shared intermediates.

1. rxn00102 | carbonate hydro-lyase (carbon-dioxide-forming) | H+ + H2CO3 <=> H2O + CO2 | EC 4.2.1.1; dG'0 0.8 +/- 0.0 kcal/mol (Group contribution)
2. rxn02181 | 3-Hydroxypropionyl-CoA hydro-lyase | 3-Hydroxypropanoyl-CoA <=> H2O + Acrylyl-CoA | EC 4.2.1.116, 4.2.1.17; dG'0 0.7 +/- 0.5 kcal/mol (eQuilibrator)
3. rxn00668 | propanoyl-CoA:NADP+ 2-oxidoreductase | NADPH + H+ + Acrylyl-CoA => NADP + Propionyl-CoA | EC 1.3.1.-, 1.3.1.84
4. rxn25271 | RXN-8961.c | (2R,3S)-beta-methylmalyl-CoA <=> Glyoxalate + Propionyl-CoA
5. rxn16143 | mesaconyl-CoA C1,C4-CoA-mutase | Mesaconyl-CoA <=> Mesaconyl-C4-CoA | EC 2.8.3.-, 5.4.1.3; dG'0 0.0 +/- 0.0 kcal/mol (eQuilibrator)
6. rxn16142 | (3S)-citramalyl-CoA hydro-lyase (mesaconyl-C4-CoA-forming) | H2O + Mesaconyl-C4-CoA <=> L-Citramalyl-CoA | EC 4.2.1.153; dG'0 -1.6 +/- 0.5 kcal/mol (eQuilibrator)
7. rxn00177 | (3S)-citramalyl-CoA pyruvate-lyase (acetyl-CoA-forming) | L-Citramalyl-CoA <=> Pyruvate + Acetyl-CoA | EC 4.1.3.24, 4.1.3.25; dG'0 3.1 +/- 0.4 kcal/mol (eQuilibrator)
8. rxn26091 | RXN0-5055.c | Acetyl-CoA + Carboxybiotin-BCCP <=> Malonyl-CoA + BCCP-dimers | EC 6.4.1.2
9. rxn19235 | biotin-carboxyl-carrier-protein:carbon-dioxide ligase (ADP-forming) | ATP + H2CO3 + BCCP-dimers <=> ADP + Phosphate + H+ + Carboxybiotin-BCCP | EC 6.3.4.14
10. rxn16146 | 3-hydroxypropionate:CoA ligase (AMP-forming) | PPi + AMP + 3-Hydroxypropanoyl-CoA <=> ATP + CoA + Hydracrylic acid | EC 6.2.1.36
11. rxn16149 | 3-hydroxypropionate:NADP+ oxidoreductase | NADP + Hydracrylic acid <=> NADPH + H+ + 3-Oxopropanoate | EC 1.1.1.-, 1.1.1.298; dG'0 2.9 +/- 2.1 kcal/mol (dGPredictor)
12. rxn00532 | 3-oxopropanoate:NADP+ oxidoreductase (CoA-malonylating) | NADP + CoA + 3-Oxopropanoate <=> NADPH + H+ + Malonyl-CoA | EC 1.2.1.-, 1.2.1.18, 1.2.1.75
13. rxn25270 | RXN-8960.c | H2O + Mesaconyl-CoA <=> (2R,3S)-beta-methylmalyl-CoA | EC 4.2.1.148; dG'0 0.2 +/- 0.5 kcal/mol (eQuilibrator)
14. rxn46233 | unnamed reaction | ATP + H2CO3 + biotin-L-lysine-in-BCCP-dimers <=> ADP + Phosphate + H+ | EC 6.3.4.14
15. rxn46671 | unnamed reaction | Acetyl-CoA + carboxybiotin-L-lysine-in-BCCP-dimers <=> Malonyl-CoA + biotin-L-lysine-in-BCCP-dimers | EC 2.1.3.15

These steps belong to the MetaCyc pathway glyoxylate assimilation.
Classes: Autotrophic CO2 Fixation; CO2 Fixation; Degradation/Utilization/Assimilation-Other; C1 Compound Utilization and Assimilation; Degradation/Utilization/Assimilation
Contained in: superpathway of the 3-hydroxypropanoate cycle